electron transfer flavoprotein alpha-subunit (etfA, PA2951)

Organism: Pseudomonas aeruginosa PAO1
Location: Periplasmic
General function: generation of precursor metabolites and energy
Specific function: electron carrier activity, flavin adenine dinucleotide binding